CCL13: innate immunity interactions
Curated in InnateDB. Organism: Homo sapiens.

CCBP2 interacts with CCL13 (physical association). competition binding, ovary cell line, PMID 9405404
CCL13 interacts with BCL6 (physical association; CCL13 dna). chromatin immunoprecipitation assay, epithelial cell of lung, lung adenocarcinoma cell line, PMID 21801248
CCL13 interacts with CCRL1 (physical association). biochemical, PMID 10734104; competition binding, precursor B cell, PMID 10734104
CCL13 interacts with STAT6 (physical association; CCL13 dna). chromatin immunoprecipitation assay, epithelial cell of lung, lung adenocarcinoma cell line, PMID 21801248
CCL2 interacts with CCL13 (physical association). mass spectrometry studies of complexes, PMID 16803905
CCR5 interacts with CCL13 (physical association). biochemical, PMID 10477718; competition binding, epithelial cell, ovary, PMID 10477718
CCR5 physically interacts with CCL13 (physical interaction). competition binding, ovary cell line, PMID 10477718
Cleavage reaction involving MMP12 and CCL13 (protein cleavage; MMP12 as enzyme, CCL13 as enzyme target). protease assay, PMID 18660381